MNXR202272: reaction in the MetaNetX namespace

Reaction: queuine + alpha-D-ribofuranose 5-phosphate = queuosine 5'-phosphate + 2 H(+) + H2O
Mass and charge balanced.
Compounds:
- queuine (MNXM1104274; chebi:17433), C12H15N5O3, charge 0, SMILES NC1=NC2=C(C(=O)N1)C(CN[C@H]1C=C[C@H](O)[C@@H]1O)=CN2
- alpha-D-ribofuranose 5-phosphate (MNXM1363910; chebi:18189), C5H11O8P, charge 0, SMILES O=P(O)(O)OC[C@H]1O[C@H](O)[C@H](O)[C@@H]1O
- queuosine 5'-phosphate (MNXM1378779; chebi:194371), C17H22N5O10P, charge -2, SMILES NC1=NC2=C(C(=O)N1)C(CN[C@H]1C=C[C@H](O)[C@@H]1O)=CN2[C@@H]1O[C@H](COP(=O)([O-])[O-])[C@@H](O)[C@H]1O
- H(+) (MNXM1; mnx:PROTON), H, charge 1, SMILES [H+]
- H2O (WATER; mnx:WATER), H2O, charge 0, SMILES [H]O[H]

The same reaction in each source database:
- Rhea 75387: queuosine 5'-phosphate + H2O = queuine + D-ribose 5-phosphate
